Adam22: innate immunity interactions
Curated in InnateDB. Organism: Mus musculus.

Adam22 physically associates with Lgi1 (physical association). coimmunoprecipitation, brain, PMID 18974846
Adam22 physically associates with Lgi4 (physical association). enzyme linked immunosorbent assay, brain, PMID 18974846